Adenosylcobalamin biosynthesis in Corynebacterium glutamicum (strain R)

Class: Cofactor biosynthesis

Sub-pathway: adenosylcobalamin from cob(II)yrinate a,c-diamide
Step 7 of 7: Adenosylcobinamide-GDP ribazoletransferase, gene cobS (cgR_2082), UniProt A4QFR6, EC 2.7.8.26
  alpha-ribazole + adenosylcob(III)inamide-GDP = adenosylcob(III)alamin + GMP + H(+) [RHEA:16049]
  alpha-ribazole 5'-phosphate + adenosylcob(III)inamide-GDP = adenosylcob(III)alamin 5'-phosphate + GMP + H(+) [RHEA:23560]
  Cofactors: Mg(2+)
  Location: Cell membrane; Multi-pass membrane protein
  Evidence for the pathway: by sequence model
